Methylprednisolone
Ovis aries, Comparative Toxicogenomics Database, MeSH D008775

Methylprednisolone results in decreased expression of protein:
- EDN1, EDN2 (PMID 14688695)
